Schematic illustration of brain iron metabolism
New Progress on the Role of Glia in Iron Metabolism and Iron-Induced Degeneration of Dopamine Neurons in Parkinson’s Disease. Huamin Xu, et al. Front Mol Neurosci. 2017;10:455. PMC5780449, F2

Schematic illustration of brain iron metabolism. Iron could cross BBB though endocytosis of holo-Tf followed by iron detached from Tf inside endosomes and FPN1-mediated iron efflux or transcytosis of holo-Tf through the BVECs. (1) Astrocyte: astrocytes could uptake Fe3+ via Tf-TfR1. DMT1, Zip14, and TRPC participate in Fe2+ absorption. Cp can oxidize Fe2+ to Fe3+ and then promote FPN1-mediated Fe2+ release. Iron can be stored in ferritin efficiently. (2) Microglia: Fe2+ could be transported via DMT1-mediated iron import and FPN1-mediated iron export. Microglia also can transfer Fe3+ ions to neurons by Lf/LfR-mediated pathway and store iron in ferritin. (3) Oligodendrocytes: iron is stored in oligodendrocytes mainly in the form of ferritin or Tf. Tf could be released from oligodendrocytes. Tim2-induced ferritin uptake is considered as the main mechanism for iron intake. Ferritin released from astrocyte and microglia promotes OPC maturation. BBB, blood–brain barrier; BVECs, brain capillary endothelial cells; Cp, ceruloplasmin; FPN1, ferroportin1; Lf/LfR, lactoferrin/lactoferrin receptor; NTBI, non-transferrin-bound iron; OPC, oligodendrocyte precursor cell; Tf/TfR1, transferrin/transferrin receptor 1; TRPC, resident transient receptor potential channel; Zip14, Zrt/Irt-like protein 14.

Candidate Homo sapiens genes, from OCR of the figure and alias matching: HP, SLC39A14, CLEC4A, CP
